Pathway: molybdopterin biosynthesis
Organism: Clostridium botulinum (strain Langeland / NCTC 10281 / Type F)

Class: Cofactor biosynthesis

Member: GTP 3',8-cyclase, gene moaA (CLI_2007), UniProt A7GEQ5, EC 4.1.99.22
  GTP + AH2 + S-adenosyl-L-methionine = (8S)-3',8-cyclo-7,8-dihydroguanosine 5'-triphosphate + 5'-deoxyadenosine + L-methionine + A + H(+) [RHEA:49576]
  Cofactors: [4Fe-4S] cluster
  Evidence for the pathway: by sequence model
